A KEGG ortholog group

## Functional classification
* KEGG Orthology (KO) > Brite Hierarchies > Protein families: metabolism > Peptidases and inhibitors
* KEGG Orthology (KO) > Brite Hierarchies > Protein families: signaling and cellular processes > G protein-coupled receptors
* Peptidases and inhibitors > Mixed peptidases > Family P2
* G protein-coupled receptors > Adhesion receptor family > Others

The ortholog described above: adhesion G-protein coupled receptor F5
KEGG ortholog K08458
Symbol: ADGRF5, GPR116

## Genes in model organisms
* Homo sapiens (human): ADGRF5
* Mus musculus (house mouse): Adgrf5
* Rattus norvegicus (rat): Adgrf5

## References
* Lu S et al. Developmental vascular remodeling defects and postnatal kidney failure in mice lacking Gpr116 (Adgrf5) and Eltd1 (Adgrl4). PLoS One 12:e0183166 (2017) PMID:28806758
* Fredriksson R et al. Novel human G protein-coupled receptors with long N-terminals containing GPS domains and Ser/Thr-rich regions. FEBS Lett 531:407-14 (2002) PMID:12435584
